Pathway figure: Violacein biosynthesis pathway
Paper: Hierarchically Engineered Multi‐Enzyme Nanoreactors for in vitro Drug Biosynthesis and Pathway Transplantation Into Cells. Ainur Sharip, et al. Adv Mater. 2026 Apr 27;38(34). PMC13274686, F2

Caption: Violacein biosynthesis pathway. Violacein is formed from two molecules of L‐tryptophan through five enzymatic steps catalyzed by VioA, B, E, D, and C, followed by a final non‐enzymatic oxidative decarboxylation. Premature oxidation (or lack of an enzyme) leads to several pathway side products (CPA, PV, PDV) while deoxyviolacein is considered an alternative pathway product with potentially overlapping biological activities. Not shown: PV and PDV may (co‐)react further to chromoviridans pigments [44]. DVA, deoxyviolaceinic acid; PDVA prodeoxyviolaceinic acid; PVA, proviolaceinic acid; VA, violaceinic acid
